MNXR203956: reaction in the MetaNetX namespace

Reaction: 3-S-hydroxy-pravastatin-tetranor [side 1] + H(+) [side 2] + ADP [side 2] + phosphate [side 2] = 3-S-hydroxy-pravastatin-tetranor [side 2] + ATP [side 2] + H2O [side 2]
Mass and charge balanced. Transport between compartments.
Compounds:
- 3-S-hydroxy-pravastatin-tetranor (MNXM1581190; vmhM:3hpvstet), C19H27NaO6, charge 0, SMILES CC(O)C(C)C(=O)OC1CC(O)C=C2C=CC(C)C(CCC(=O)[O-])C21.[Na+]
- H(+) (MNXM1; mnx:PROTON), H, charge 1, SMILES [H+]
- ADP (MNXM40333; chebi:456216), C10H12N5O10P2, charge -3, SMILES NC1=NC=NC2=C1N=CN2[C@@H]1O[C@H](COP(=O)([O-])OP(=O)([O-])[O-])[C@@H](O)[C@H]1O
- phosphate (MNXM9; chebi:43474), HO4P, charge -2, SMILES [H]OP(=O)([O-])[O-]
- ATP (MNXM3; chebi:30616), C10H12N5O13P3, charge -4, SMILES NC1=NC=NC2=C1N=CN2[C@@H]1O[C@H](COP(=O)([O-])OP(=O)([O-])OP(=O)([O-])[O-])[C@@H](O)[C@H]1O
- H2O (WATER; mnx:WATER), H2O, charge 0, SMILES [H]O[H]

The same reaction in each source database:
- VMH 3HPVSTETteb: Water [cytosol] + ATP [cytosol] + 3-S-hydroxy-pravastatin-tetranor [cytosol] => h [cytosol] + ADP [cytosol] + hydrogenphosphate [cytosol] + 3-S-hydroxy-pravastatin-tetranor [extracellular]
